3,15-acetyl-deoxynivalenol (cpd33686) in ModelSEED biochemistry

formula C19H24O8, charge 0, mass 380.394; SMILES CC(=O)OC[C@]12[C@H](O)C(=O)C(C)=C[C@H]1O[C@@H]1[C@H](OC(C)=O)C[C@@]2(C)C12CO2; InChIKey RANGFOQREJPKIH-ITXQSEJKSA-N

Synonyms: 3,15-acetyldeoxynivalenol

MetaCyc CPD-18418

Formed in:
- 7,8-dihydroxycalonectrin <=> 2 H+ + 3,15-acetyl-deoxynivalenol (rxn46041)
Consumed in:
- H2O + 3,15-acetyl-deoxynivalenol <=> Acetate + H+ + 15-ADON (rxn41122)
- O2 + Reduced flavin + 3,15-acetyl-deoxynivalenol <=> H2O + H+ + Flavin + 3,15-diacetyl-nivalenol (rxn43651)
- H2O + 3,15-acetyl-deoxynivalenol <=> Acetate + H+ + 3-ADON (rxn44352)